MIR155 (microRNA 155)
Signalling relations curated in SPIKE. Organism: Homo sapiens.

- Downstream: MIR155 inhibits (-) CCND1. Luciferase activity assay [Jiang 2009, PMID 19538740]
- Downstream: MIR155 inhibits (-) AGTR1. activity assay [Martin 2007, PMID 17588946] [Martin 2006, PMID 16675453]
- Downstream: MIR155 inhibits (-) LDOC1. activity assay [Skalsky 2007, PMID 17881434]
- Downstream: MIR155 inhibits (-) BACH1. activity assay [Skalsky 2007, PMID 17881434]
- Downstream: MIR155 inhibits (-) SOCS1. Immunofluorescence [Jiang 2010, PMID 20354188]
- Downstream: MIR155 inhibits (-) SMAD2. Luciferase activity assay [Xiao 2009, PMID 19650740]
- Downstream: MIR155 inhibits (-) INPP5D. Luciferase activity assay [Pedersen 2009, PMID 19890474]
- Downstream: MIR155 inhibits (-) JARID2. Luciferase activity assay [Bolisetty 2009, PMID 19759154]
- Downstream: MIR155 inhibits (-) CEBPB. Luciferase activity assay [He 2009, PMID 19887047]
- Downstream: MIR155 inhibits (-) MYD88. Luciferase activity assay [Tang 2010, PMID 20219467]
- Downstream: MIR155 inhibits (-) FOXO3. Luciferase activity assay [Kong 2010, PMID 20371610]
- Downstream: MIR155 inhibits (-) CCN1. Luciferase activity assay [Zhang 2010, PMID 20452491]
- Downstream: MIR155 inhibits (-) FGF7. ELISA [Pottier 2009, PMID 19701459]
- Downstream: MIR155 inhibits (-) MECP2. Real-Time RT-PCR [Kuhn 2010, PMID 19897480]
- Downstream: MIR155 inhibits (-) TAB2. Luciferase activity assay [Ceppi 2009, PMID 19193853]
- Downstream: MIR155 inhibits (-) MEIS1. Luciferase activity assay [Romania 2008, PMID 18950466]
- Downstream: MIR155 inhibits (-) ETS1. Luciferase activity assay [Romania 2008, PMID 18950466]
- Downstream: MIR155 inhibits (-) RHOA. immunoblotting [Kong 2008, PMID 18794355]
- Downstream: MIR155 inhibits (-) MATR3. activity assay [Skalsky 2007, PMID 17881434]
- Downstream: MIR155 inhibits (-) TM6SF1. activity assay [Skalsky 2007, PMID 17881434]
- Downstream: MIR155 inhibits (-) IKBKE by mrna stability [Ma 2011, PMID 21502305] [Tili 2007, PMID 17911593] [Xiao 2009, PMID 19650740]
- Downstream: MIR155 inhibits (-) FADD by mrna stability [Tili 2007, PMID 17911593] [Xiao 2009, PMID 19650740] [Ma 2011, PMID 21502305]
- Downstream: MIR155 inhibits (-) RIPK1 by mrna stability [Tili 2007, PMID 17911593] [Ma 2011, PMID 21502305]
- Downstream: MIR155 inhibits (-) SPI1 by mrna stability [Thompson 2011, PMID 20947507] [Martinez-Nunez 2009, PMID 19386588] [Ma 2011, PMID 21502305]